Type: complex
Organism: Homo sapiens

Targets:
- [this complex] up-regulates the activity of ACTB by relocalization. PMID 27590440

Regulator: IPP complex
Identifier: SIGNOR-C380
Members: LIMS3, LIMS4, LIMS1, ILK, LIMS2, PARVA